Probable glutamate--tRNA ligase, mitochondrial (EARS2, UniProt Q5JPH6)

Organism: Homo sapiens
EC: 6.1.1.17

Function:
Catalyzes the attachment of glutamate to tRNA(Glu) in a two-step reaction: glutamate is first activated by ATP to form Glu-AMP and then transferred to the acceptor end of tRNA(Glu) (By similarity).

Reactions catalysed:
Adenosine triphosphate + L-Glutamic acid + tRNA(Glu) <=> Adenosine monophosphate + Pyrophosphate + L-Glutamyl-tRNA(Glu)
Oxoglutaric acid + Adenosine triphosphate + tRNA(Glu) => L-Glutamyl-tRNA(Glu) + Adenosine monophosphate + Pyrophosphate